Curated chemical-gene interactions, Comparative Toxicogenomics Database (part 2 of 20)
Organism: Mus musculus

- [Air Pollutants results in increased abundance of [Ozone co-treated with the compound]] which results in decreased expression of ADGRE1 mRNA (PMID 34911549)
- [Air Pollutants results in increased abundance of [Ozone co-treated with the compound]] which results in decreased expression of ADGRE4 mRNA (PMID 34911549)
- [Air Pollutants results in increased abundance of [Ozone co-treated with the compound]] which results in decreased expression of ADGRE5 mRNA (PMID 34911549)
- [Air Pollutants results in increased abundance of [Ozone co-treated with the compound]] which results in decreased expression of ADGRF5 mRNA (PMID 34911549)
- [Air Pollutants results in increased abundance of [Ozone co-treated with the compound]] which results in decreased expression of ADGRL1 mRNA (PMID 34911549)
- [Air Pollutants results in increased abundance of the compound] which results in decreased expression of ADGRL2 mRNA (PMID 34911549)
- [Air Pollutants results in increased abundance of [Ozone co-treated with the compound]] which results in decreased expression of ADGRL3 mRNA (PMID 34911549)
- [Air Pollutants results in increased abundance of [Ozone co-treated with the compound]] which results in decreased expression of ADGRL4 mRNA (PMID 34911549)
- [Air Pollutants results in increased abundance of [Ozone co-treated with the compound]] which results in increased expression of ADH7 mRNA (PMID 34911549)
- [Air Pollutants results in increased abundance of [Ozone co-treated with the compound]] which results in decreased expression of ADIPOQ mRNA (PMID 34911549)
- [Air Pollutants results in increased abundance of [Ozone co-treated with the compound]] which results in increased expression of ADORA2B mRNA (PMID 34911549)
- [Air Pollutants results in increased abundance of [Ozone co-treated with the compound]] which results in decreased expression of ADRA1A mRNA (PMID 34911549)
- [Air Pollutants results in increased abundance of [Ozone co-treated with the compound]] which results in decreased expression of ADRA1D mRNA (PMID 34911549)
- [Air Pollutants results in increased abundance of [Ozone co-treated with the compound]] which results in decreased expression of ADRB2 mRNA (PMID 34911549)
- [Air Pollutants results in increased abundance of [Ozone co-treated with the compound]] which results in decreased expression of ADRB3 mRNA (PMID 34911549)
- [Air Pollutants results in increased abundance of [Ozone co-treated with the compound]] which results in increased expression of ADSS1 mRNA (PMID 34911549)
- [Air Pollutants results in increased abundance of [Ozone co-treated with the compound]] which results in decreased expression of AEBP1 mRNA (PMID 34911549)
- [Air Pollutants results in increased abundance of [Ozone co-treated with the compound]] which results in decreased expression of AFAP1L1 mRNA (PMID 34911549)
- [Air Pollutants results in increased abundance of [Ozone co-treated with the compound]] which results in decreased expression of AFF3 mRNA (PMID 34911549)
- [Air Pollutants results in increased abundance of [Ozone co-treated with the compound]] which results in increased expression of AFG2A mRNA (PMID 34911549)
- [Air Pollutants results in increased abundance of [Ozone co-treated with the compound]] which results in increased expression of AFP mRNA (PMID 34911549)
- [Air Pollutants results in increased abundance of [Ozone co-treated with the compound]] which results in increased expression of AGBL2 mRNA (PMID 34911549)
- [Air Pollutants results in increased abundance of [Ozone co-treated with the compound]] which results in increased expression of AGR2 mRNA (PMID 34911549)
- [Air Pollutants results in increased abundance of [Ozone co-treated with the compound]] which results in decreased expression of AGRP mRNA (PMID 34911549)
- [Air Pollutants results in increased abundance of [Ozone co-treated with the compound]] which results in decreased expression of AGTR1A mRNA (PMID 34911549)
- [Air Pollutants results in increased abundance of [Ozone co-treated with the compound]] which results in increased expression of AHCY mRNA (PMID 34911549)
- [Air Pollutants results in increased abundance of [Ozone co-treated with the compound]] which results in decreased expression of AHR mRNA (PMID 34911549)
- [Air Pollutants results in increased abundance of the compound] which results in increased expression of AHSA2 mRNA (PMID 34911549)
- [Air Pollutants results in increased abundance of [Ozone co-treated with the compound]] which results in increased expression of AIFM3 mRNA (PMID 34911549)
- [Air Pollutants results in increased abundance of [Ozone co-treated with the compound]] which results in increased expression of AIMP2 mRNA (PMID 34911549)
- [Air Pollutants results in increased abundance of [Ozone co-treated with the compound]] which results in increased expression of AK1 mRNA (PMID 34911549)
- [Air Pollutants results in increased abundance of the compound] which results in decreased expression of AK1 mRNA (PMID 34911549)
- [Air Pollutants results in increased abundance of [Ozone co-treated with the compound]] which results in increased expression of AK2 mRNA (PMID 34911549)
- [Air Pollutants results in increased abundance of [Ozone co-treated with the compound]] which results in increased expression of AK9 mRNA (PMID 34911549)
- [Air Pollutants results in increased abundance of the compound] which results in increased expression of AKAP5 mRNA (PMID 34911549)
- [Air Pollutants results in increased abundance of the compound] which results in increased expression of AKAP8L mRNA (PMID 34911549)
- [Air Pollutants results in increased abundance of [Ozone co-treated with the compound]] which results in decreased expression of AKNA mRNA (PMID 34911549)
- [Air Pollutants results in increased abundance of [Ozone co-treated with the compound]] which results in increased expression of AKR1B8 mRNA (PMID 34911549)
- [Air Pollutants results in increased abundance of [Ozone co-treated with the compound]] which results in increased expression of AKR1C14 mRNA (PMID 34911549)
- [Air Pollutants results in increased abundance of [Ozone co-treated with the compound]] which results in increased expression of AKR7A5 mRNA (PMID 34911549)
- Ozone promotes the reaction [the compound results in increased phosphorylation of AKT1 protein] (PMID 27570198)
- Ozone promotes the reaction [the compound results in increased phosphorylation of AKT2 protein] (PMID 27570198)
- [Air Pollutants results in increased abundance of the compound] which results in increased expression of AKT3 mRNA (PMID 34911549)
- Ozone promotes the reaction [the compound results in increased phosphorylation of AKT3 protein] (PMID 27570198)
- [Air Pollutants results in increased abundance of [Ozone co-treated with the compound]] which results in increased expression of ALAD mRNA (PMID 34911549)
- [Air Pollutants results in increased abundance of [Ozone co-treated with the compound]] which results in decreased expression of ALAS2 mRNA (PMID 34911549)
- [Air Pollutants results in increased abundance of the compound] which results in increased expression of ALAS2 mRNA (PMID 34911549)
- [Air Pollutants results in increased abundance of [Ozone co-treated with the compound]] which results in increased expression of ALB mRNA (PMID 34911549)
- [Air Pollutants results in increased abundance of the compound] which results in decreased expression of ALB mRNA (PMID 34911549)
- [Air Pollutants results in increased abundance of the compound] which results in increased expression of ALCAM mRNA (PMID 34911549)
- [Air Pollutants results in increased abundance of [Ozone co-treated with the compound]] which results in increased expression of ALDH18A1 mRNA (PMID 34911549)
- [Air Pollutants results in increased abundance of [Ozone co-treated with the compound]] which results in decreased expression of ALDH1A2 mRNA (PMID 34911549)
- [Air Pollutants results in increased abundance of [Ozone co-treated with the compound]] which results in increased expression of ALDH1L2 mRNA (PMID 34911549)
- [Air Pollutants results in increased abundance of [Ozone co-treated with the compound]] which results in decreased expression of ALDH2 mRNA (PMID 34911549)
- [Air Pollutants results in increased abundance of [Ozone co-treated with the compound]] which results in increased expression of ALDH3A1 mRNA (PMID 34911549)
- [Air Pollutants results in increased abundance of [Ozone co-treated with the compound]] which results in decreased expression of ALDH6A1 mRNA (PMID 34911549)
- [Air Pollutants results in increased abundance of [Ozone co-treated with the compound]] which results in increased expression of ALDOC mRNA (PMID 34911549)
- [Air Pollutants results in increased abundance of [Ozone co-treated with the compound]] which results in increased expression of ALG8 mRNA (PMID 34911549)
- [Air Pollutants results in increased abundance of [Ozone co-treated with the compound]] which results in increased expression of ALKAL1 mRNA (PMID 34911549)
- [Air Pollutants results in increased abundance of [Ozone co-treated with the compound]] which results in increased expression of ALMS1 mRNA (PMID 34911549)
- [Air Pollutants results in increased abundance of the compound] which results in increased expression of ALOX12 mRNA (PMID 34911549)
- [Air Pollutants results in increased abundance of [Ozone co-treated with the compound]] which results in increased expression of ALOX5AP mRNA (PMID 34911549)
- [Air Pollutants results in increased abundance of the compound] which results in increased expression of ALOX5AP mRNA (PMID 34911549)
- [Air Pollutants results in increased abundance of [Ozone co-treated with the compound]] which results in increased expression of ALPL mRNA (PMID 34911549)
- [Air Pollutants results in increased abundance of [Ozone co-treated with the compound]] which results in increased expression of AMDHD2 mRNA (PMID 34911549)
- [Air Pollutants results in increased abundance of [Ozone co-treated with the compound]] which results in decreased expression of AMIGO1 mRNA (PMID 34911549)
- [Air Pollutants results in increased abundance of [Ozone co-treated with the compound]] which results in increased expression of AMMECR1 mRNA (PMID 34911549)
- [Air Pollutants results in increased abundance of [Ozone co-treated with the compound]] which results in decreased expression of AMOTL1 mRNA (PMID 34911549)
- [Air Pollutants results in increased abundance of the compound] which results in increased expression of AMPD3 mRNA (PMID 34911549)
- [Air Pollutants results in increased abundance of [Ozone co-treated with the compound]] which results in increased expression of ANAPC15 mRNA (PMID 34911549)
- [Air Pollutants results in increased abundance of [Ozone co-treated with the compound]] which results in decreased expression of ANG mRNA (PMID 34911549)
- [Air Pollutants results in increased abundance of [Ozone co-treated with the compound]] which results in decreased expression of ANGPT1 mRNA (PMID 34911549)
- [Air Pollutants results in increased abundance of [Ozone co-treated with the compound]] which results in decreased expression of ANGPT2 mRNA (PMID 34911549)
- [Air Pollutants results in increased abundance of [Ozone co-treated with the compound]] which results in decreased expression of ANGPTL2 mRNA (PMID 34911549)
- [Air Pollutants results in increased abundance of [Ozone co-treated with the compound]] which results in decreased expression of ANGPTL4 mRNA (PMID 34911549)
- [Air Pollutants results in increased abundance of [Ozone co-treated with the compound]] which results in decreased expression of ANK2 mRNA (PMID 34911549)
- [the compound results in increased abundance of Particulate Matter] which results in increased expression of ANK2 mRNA (PMID 37981204)
- [Air Pollutants results in increased abundance of [Ozone co-treated with the compound]] which results in increased expression of ANKFN1 mRNA (PMID 34911549)
- [Air Pollutants results in increased abundance of [Ozone co-treated with the compound]] which results in increased expression of ANKLE1 mRNA (PMID 34911549)
- [Air Pollutants results in increased abundance of the compound] which results in decreased expression of ANKRD1 mRNA (PMID 34911549)
- [Air Pollutants results in increased abundance of [Ozone co-treated with the compound]] which results in decreased expression of ANKRD16 mRNA (PMID 34911549)
- [Air Pollutants results in increased abundance of the compound] which results in increased expression of ANKRD22 mRNA (PMID 34911549)
- [Air Pollutants results in increased abundance of [Ozone co-treated with the compound]] which results in decreased expression of ANKRD29 mRNA (PMID 34911549)
- [Air Pollutants results in increased abundance of [Ozone co-treated with the compound]] which results in decreased expression of ANKRD33B mRNA (PMID 34911549)
- [Air Pollutants results in increased abundance of [Ozone co-treated with the compound]] which results in increased expression of ANKRD37 mRNA (PMID 34911549)
- [Air Pollutants results in increased abundance of [Ozone co-treated with the compound]] which results in increased expression of ANKRD42 mRNA (PMID 34911549)
- [Air Pollutants results in increased abundance of [Ozone co-treated with the compound]] which results in decreased expression of ANKRD44 mRNA (PMID 34911549)
- [Air Pollutants results in increased abundance of [Ozone co-treated with the compound]] which results in decreased expression of ANKRD50 mRNA (PMID 34911549)
- [Air Pollutants results in increased abundance of [Ozone co-treated with the compound]] which results in increased expression of ANKRD54 mRNA (PMID 34911549)
- [Air Pollutants results in increased abundance of [Ozone co-treated with the compound]] which results in decreased expression of ANKRD63 mRNA (PMID 34911549)
- [Air Pollutants results in increased abundance of [Ozone co-treated with the compound]] which results in increased expression of ANLN mRNA (PMID 34911549)
- [Air Pollutants results in increased abundance of [Ozone co-treated with the compound]] which results in increased expression of ANO1 mRNA (PMID 34911549)
- [Air Pollutants results in increased abundance of [Ozone co-treated with the compound]] which results in decreased expression of ANO5 mRNA (PMID 34911549)
- [Air Pollutants results in increased abundance of [Ozone co-treated with the compound]] which results in decreased expression of ANPEP mRNA (PMID 34911549)
- [Air Pollutants results in increased abundance of [Ozone co-treated with the compound]] which results in decreased expression of ANTXR2 mRNA (PMID 34911549)
- [Air Pollutants results in increased abundance of [Ozone co-treated with the compound]] which results in increased expression of ANXA1 mRNA (PMID 34911549)
- [Air Pollutants results in increased abundance of [Ozone co-treated with the compound]] which results in increased expression of ANXA3 mRNA (PMID 34911549)
- [Air Pollutants results in increased abundance of [Ozone co-treated with the compound]] which results in increased expression of ANXA8 mRNA (PMID 34911549)
- [Air Pollutants results in increased abundance of [Ozone co-treated with the compound]] which results in decreased expression of AOX1 mRNA (PMID 34911549)
- [Air Pollutants results in increased abundance of [Ozone co-treated with the compound]] which results in decreased expression of AOX3 mRNA (PMID 34911549)
- [Air Pollutants results in increased abundance of [Ozone co-treated with the compound]] which results in increased expression of AP1M2 mRNA (PMID 34911549)
- [Air Pollutants results in increased abundance of [Ozone co-treated with the compound]] which results in increased expression of AP1S1 mRNA (PMID 34911549)
- [Air Pollutants results in increased abundance of [Ozone co-treated with the compound]] which results in increased expression of AP2S1 mRNA (PMID 34911549)
- [Air Pollutants results in increased abundance of [Ozone co-treated with the compound]] which results in decreased expression of APBA1 mRNA (PMID 34911549)
- [Air Pollutants results in increased abundance of [Ozone co-treated with the compound]] which results in decreased expression of APBB1IP mRNA (PMID 34911549)
- [Air Pollutants results in increased abundance of the compound] which results in increased expression of APBB1IP mRNA (PMID 34911549)
- [Air Pollutants results in increased abundance of [Ozone co-treated with the compound]] which results in decreased expression of APCDD1 mRNA (PMID 34911549)
- [Air Pollutants results in increased abundance of [Ozone co-treated with the compound]] which results in increased expression of APEH mRNA (PMID 34911549)
- [Air Pollutants results in increased abundance of [Ozone co-treated with the compound]] which results in increased expression of APEX1 mRNA (PMID 34911549)
- [Air Pollutants results in increased abundance of [Ozone co-treated with the compound]] which results in increased expression of APIP mRNA (PMID 34911549)
- [Air Pollutants results in increased abundance of [Ozone co-treated with the compound]] which results in decreased expression of APLN mRNA (PMID 34911549)
- [Air Pollutants results in increased abundance of [Ozone co-treated with the compound]] which results in decreased expression of APLNR mRNA (PMID 34911549)
- [Air Pollutants results in increased abundance of [Ozone co-treated with the compound]] which results in increased expression of APOD mRNA (PMID 34911549)
- [Air Pollutants results in increased abundance of [Ozone co-treated with the compound]] which results in decreased expression of APOE mRNA (PMID 34911549)
- [Air Pollutants results in increased abundance of [Ozone co-treated with the compound]] which results in decreased expression of APOL11B mRNA (PMID 34911549)
- [Air Pollutants results in increased abundance of the compound] which results in increased expression of APOL11B mRNA (PMID 34911549)
- [Air Pollutants results in increased abundance of [Ozone co-treated with the compound]] which results in increased expression of APOL7A mRNA (PMID 34911549)
- [Air Pollutants results in increased abundance of [Ozone co-treated with the compound]] which results in decreased expression of APOL7E mRNA (PMID 34911549)
- [Air Pollutants results in increased abundance of [Ozone co-treated with the compound]] which results in decreased expression of APOLD1 mRNA (PMID 34911549)
- [Air Pollutants results in increased abundance of [Ozone co-treated with the compound]] which results in increased expression of APRT mRNA (PMID 34911549)
- [Air Pollutants results in increased abundance of [Ozone co-treated with the compound]] which results in decreased expression of AQP1 mRNA (PMID 34911549)
- [Air Pollutants results in increased abundance of [Ozone co-treated with the compound]] which results in decreased expression of AQP9 mRNA (PMID 34911549)
- [Air Pollutants results in increased abundance of [Ozone co-treated with the compound]] which results in decreased expression of AR mRNA (PMID 34911549)
- [Air Pollutants results in increased abundance of [Ozone co-treated with the compound]] which results in decreased expression of ARAP2 mRNA (PMID 34911549)
- [Air Pollutants results in increased abundance of [Ozone co-treated with the compound]] which results in increased expression of AREG mRNA (PMID 34911549)
- [Air Pollutants results in increased abundance of [Ozone co-treated with the compound]] which results in increased expression of ARG1 mRNA (PMID 34911549)
- [the compound co-treated with Ozone] results in increased expression of ARG1 mRNA (PMID 36303316)
- [Air Pollutants results in increased abundance of the compound] which results in increased expression of ARG2 mRNA (PMID 34911549)
- [Air Pollutants results in increased abundance of [Ozone co-treated with the compound]] which results in increased expression of ARHGAP11A mRNA (PMID 34911549)
- [Air Pollutants results in increased abundance of [Ozone co-treated with the compound]] which results in decreased expression of ARHGAP15 mRNA (PMID 34911549)
- [Air Pollutants results in increased abundance of [Ozone co-treated with the compound]] which results in increased expression of ARHGAP19 mRNA (PMID 34911549)
- [Air Pollutants results in increased abundance of [Ozone co-treated with the compound]] which results in decreased expression of ARHGAP20 mRNA (PMID 34911549)
- [Air Pollutants results in increased abundance of [Ozone co-treated with the compound]] which results in decreased expression of ARHGAP23 mRNA (PMID 34911549)
- [Air Pollutants results in increased abundance of [Ozone co-treated with the compound]] which results in decreased expression of ARHGAP25 mRNA (PMID 34911549)
- [Air Pollutants results in increased abundance of [Ozone co-treated with the compound]] which results in decreased expression of ARHGAP26 mRNA (PMID 34911549)
- [Air Pollutants results in increased abundance of [Ozone co-treated with the compound]] which results in decreased expression of ARHGAP28 mRNA (PMID 34911549)
- [Air Pollutants results in increased abundance of [Ozone co-treated with the compound]] which results in decreased expression of ARHGAP29 mRNA (PMID 34911549)
- [Air Pollutants results in increased abundance of [Ozone co-treated with the compound]] which results in decreased expression of ARHGAP30 mRNA (PMID 34911549)
- [Air Pollutants results in increased abundance of [Ozone co-treated with the compound]] which results in decreased expression of ARHGAP31 mRNA (PMID 34911549)
- [Air Pollutants results in increased abundance of [Ozone co-treated with the compound]] which results in decreased expression of ARHGAP4 mRNA (PMID 34911549)
- [Air Pollutants results in increased abundance of [Ozone co-treated with the compound]] which results in increased expression of ARHGAP40 mRNA (PMID 34911549)
- [Air Pollutants results in increased abundance of [Ozone co-treated with the compound]] which results in decreased expression of ARHGAP42 mRNA (PMID 34911549)
- [Air Pollutants results in increased abundance of [Ozone co-treated with the compound]] which results in decreased expression of ARHGAP45 mRNA (PMID 34911549)
- [Air Pollutants results in increased abundance of [Ozone co-treated with the compound]] which results in decreased expression of ARHGAP6 mRNA (PMID 34911549)
- [Air Pollutants results in increased abundance of [Ozone co-treated with the compound]] which results in increased expression of ARHGAP8 mRNA (PMID 34911549)
- [Air Pollutants results in increased abundance of [Ozone co-treated with the compound]] which results in decreased expression of ARHGDIB mRNA (PMID 34911549)
- [Air Pollutants results in increased abundance of [Ozone co-treated with the compound]] which results in decreased expression of ARHGEF1 mRNA (PMID 34911549)
- [Air Pollutants results in increased abundance of [Ozone co-treated with the compound]] which results in decreased expression of ARHGEF10 mRNA (PMID 34911549)
- [Air Pollutants results in increased abundance of [Ozone co-treated with the compound]] which results in decreased expression of ARHGEF12 mRNA (PMID 34911549)
- [Air Pollutants results in increased abundance of [Ozone co-treated with the compound]] which results in decreased expression of ARHGEF15 mRNA (PMID 34911549)
- [Air Pollutants results in increased abundance of [Ozone co-treated with the compound]] which results in increased expression of ARHGEF16 mRNA (PMID 34911549)
- [Air Pollutants results in increased abundance of [Ozone co-treated with the compound]] which results in decreased expression of ARHGEF3 mRNA (PMID 34911549)
- [Air Pollutants results in increased abundance of the compound] which results in increased expression of ARHGEF37 mRNA (PMID 34911549)
- [Air Pollutants results in increased abundance of [Ozone co-treated with the compound]] which results in decreased expression of ARHGEF38 mRNA (PMID 34911549)
- [Air Pollutants results in increased abundance of [Ozone co-treated with the compound]] which results in increased expression of ARHGEF39 mRNA (PMID 34911549)
- [Air Pollutants results in increased abundance of the compound] which results in increased expression of ARID3A mRNA (PMID 34911549)
- [Air Pollutants results in increased abundance of [Ozone co-treated with the compound]] which results in decreased expression of ARID3B mRNA (PMID 34911549)
- [Air Pollutants results in increased abundance of the compound] which results in increased expression of ARID5A mRNA (PMID 34911549)
- [Air Pollutants results in increased abundance of [Ozone co-treated with the compound]] which results in increased expression of ARL11 mRNA (PMID 34911549)
- [Air Pollutants results in increased abundance of [Ozone co-treated with the compound]] which results in increased expression of ARL4C mRNA (PMID 34911549)
- [Air Pollutants results in increased abundance of [Ozone co-treated with the compound]] which results in decreased expression of ARL4D mRNA (PMID 34911549)
- [Air Pollutants results in increased abundance of the compound] which results in decreased expression of ARL4D mRNA (PMID 34911549)
- [Air Pollutants results in increased abundance of [Ozone co-treated with the compound]] which results in decreased expression of ARL5B mRNA (PMID 34911549)
- [Air Pollutants results in increased abundance of [Ozone co-treated with the compound]] which results in decreased expression of ARL5C mRNA (PMID 34911549)
- [Air Pollutants results in increased abundance of [Ozone co-treated with the compound]] which results in increased expression of ARL6 mRNA (PMID 34911549)
- [Air Pollutants results in increased abundance of [Ozone co-treated with the compound]] which results in increased expression of ARMC3 mRNA (PMID 34911549)
- [Air Pollutants results in increased abundance of [Ozone co-treated with the compound]] which results in increased expression of ARMC9 mRNA (PMID 34911549)
- [Air Pollutants results in increased abundance of [Ozone co-treated with the compound]] which results in increased expression of ARPC4 mRNA (PMID 34911549)
- [Air Pollutants results in increased abundance of [Ozone co-treated with the compound]] which results in decreased expression of ARRB1 mRNA (PMID 34911549)
- [Air Pollutants results in increased abundance of [Ozone co-treated with the compound]] which results in decreased expression of ARRDC2 mRNA (PMID 34911549)
- [Air Pollutants results in increased abundance of [Ozone co-treated with the compound]] which results in decreased expression of ARRDC4 mRNA (PMID 34911549)
- [Air Pollutants results in increased abundance of [Ozone co-treated with the compound]] which results in decreased expression of ART3 mRNA (PMID 34911549)
- [Air Pollutants results in increased abundance of [Ozone co-treated with the compound]] which results in decreased expression of ASAP1 mRNA (PMID 34911549)
- [Air Pollutants results in increased abundance of [Ozone co-treated with the compound]] which results in decreased expression of ASAP2 mRNA (PMID 34911549)
- [Air Pollutants results in increased abundance of [Ozone co-treated with the compound]] which results in decreased expression of ASB4 mRNA (PMID 34911549)
- [Air Pollutants results in increased abundance of [Ozone co-treated with the compound]] which results in increased expression of ASF1B mRNA (PMID 34911549)
- [Air Pollutants results in increased abundance of [Ozone co-treated with the compound]] which results in decreased expression of ASGR1 mRNA (PMID 34911549)
- [Air Pollutants results in increased abundance of [Ozone co-treated with the compound]] which results in increased expression of ASPM mRNA (PMID 34911549)
- [Air Pollutants results in increased abundance of the compound] which results in increased expression of ASPRV1 mRNA (PMID 34911549)
- [Air Pollutants results in increased abundance of [Ozone co-treated with the compound]] which results in increased expression of ASRGL1 mRNA (PMID 34911549)
- [Air Pollutants results in increased abundance of [Ozone co-treated with the compound]] which results in decreased expression of ASTN2 mRNA (PMID 34911549)
- [Air Pollutants results in increased abundance of the compound] which results in increased expression of ATAD1 mRNA (PMID 34911549)
- [Air Pollutants results in increased abundance of [Ozone co-treated with the compound]] which results in increased expression of ATAD2 mRNA (PMID 34911549)
- [Air Pollutants results in increased abundance of [Ozone co-treated with the compound]] which results in increased expression of ATAD5 mRNA (PMID 34911549)
- [Air Pollutants results in increased abundance of [Ozone co-treated with the compound]] which results in decreased expression of ATG16L2 mRNA (PMID 34911549)
- [Air Pollutants results in increased abundance of [Ozone co-treated with the compound]] which results in increased expression of ATG7 mRNA (PMID 34911549)
- [Air Pollutants results in increased abundance of [Ozone co-treated with the compound]] which results in decreased expression of ATOH8 mRNA (PMID 34911549)
- [Air Pollutants results in increased abundance of [Ozone co-treated with the compound]] which results in decreased expression of ATP1A2 mRNA (PMID 34911549)
- [Air Pollutants results in increased abundance of [Ozone co-treated with the compound]] which results in decreased expression of ATP1B2 mRNA (PMID 34911549)
- [Air Pollutants results in increased abundance of [Ozone co-treated with the compound]] which results in decreased expression of ATP2A3 mRNA (PMID 34911549)
- [Air Pollutants results in increased abundance of [Ozone co-treated with the compound]] which results in increased expression of ATP5F1E mRNA (PMID 34911549)

Compound: Soot (MeSH D053260)
